Pathway figure: Schematic model for ALDH1B1-promoted tumor metastasis by sustaining cell survival during confined migration
Paper: Compression-induced NF-κB activation sustains tumor cell survival in confinement by detoxifying aldehydes and promotes metastasis. Bing Liu, et al. Nat Commun. 2026;17(NA). PMC12824153, F8
Text mining of the figure suggests these Homo sapiens genes: RELA, PIEZO1, ALDH1B1

Caption: ALDH1B1 promotes tumor metastasis by sustaining cell survival during confined migration. Mechanistically, in response to compressive force, CSK23 interacts with and IKKβ at S177/181 in confined tumor cells, thereby activating NF-κB pathway to upregulate ALDH1B1 expression. Elevated ALDH1B1 expression protect confined cells from death by enhancing aldehyde detoxification. This mechanism supports tumor cell survival during migration through narrow capillaries, thereby promoting lung cancer metastasis
